Organism: Escherichia coli (strain K12)

Sub-pathway: 3-phospho-D-glycerate from glycolate
Step 2 of 4: Glyoxylate carboligase, gene gcl (b0507), UniProt P0AEP7, EC 4.1.1.47
  2 glyoxylate + H(+) = 2-hydroxy-3-oxopropanoate + CO2 [RHEA:10136]
  Cofactors: Mg(2+), thiamine diphosphate
Step 3 of 4: 2-hydroxy-3-oxopropionate reductase, gene glxR (b0509), UniProt P77161, EC 1.1.1.60
  (R)-glycerate + NADP(+) = 2-hydroxy-3-oxopropanoate + NADPH + H(+) [RHEA:18841]
  (R)-glycerate + NAD(+) = 2-hydroxy-3-oxopropanoate + NADH + H(+) [RHEA:18845]
Step 4 of 4: Glycerate 3-kinase, gene glxK (b0514), UniProt P77364, EC 2.7.1.31
  (R)-glycerate + ATP = (2R)-3-phosphoglycerate + ADP + H(+) [RHEA:23516]
  Cofactors: Mg(2+), Co(2+), Mn(2+), Fe(2+), Ca(2+)
  Regulation: Inhibited by EDTA, p-hydroxy-mercuribenzoate and iodoacetate but not by NaF.

Pathway: glycolate degradation (organic acid metabolism) in Escherichia coli (strain K12).
